An enzyme

Reaction:
H2 + (sulfide)n = hydrogen sulfide + (sulfide)n-1

Reactions in KEGG:
Hydrogen + Polysulfide(n) <=> Hydrogen sulfide + Polysulfide(n-1) (R10390)

Substrates:
H2; (sulfide)n

Products:
hydrogen sulfide; (sulfide)n-1

Pathways:
Sulfur metabolism (map00920)
Microbial metabolism in diverse environments (map01120)

This enzyme is sulfhydrogenase.
EC 1.12.98.4
Class: Oxidoreductases > Acting on hydrogen as donor > With other, known, physiological acceptors
Systematic name: H2:polysulfide oxidoreductase
Also called: sulfur reductase

Comment:
An iron-sulfur protein. The enzyme from the hyperthermophilic archaeon Pyrococcus furiosus is part of two heterotetrameric complexes where the beta and gamma subunits function as sulfur reductase and the alpha and delta subunits function as hydrogenases (EC 1.12.1.3, hydrogen dehydrogenase [NADP+] and EC 1.12.1.4, hydrogen dehydrogenase [NAD(P)+], respectively). Sulfur can also be used as substrate, but since it is insoluble in aqueous solution and polysulfide is generated abiotically by the reaction of hydrogen sulfide and sulfur, polysulfide is believed to be the true substrate [2].

Orthologs:
sulfhydrogenase subunit beta (sulfur reductase) (hydB, K17996)
sulfhydrogenase subunit gamma (sulfur reductase) (hydG, K17995)

History:
EC 1.12.98.4 created 1992 as EC 1.97.1.3, transferred 2013 to EC 1.12.98.4

References:
Zophel A et al. Investigations on microbial sulfur respiration. 1. Activation and reduction of elemental sulfur in several strains of Eubacteria. Arch Microbiol 150:72-77 (1988)
Ma K et al. Hydrogenase of the hyperthermophile Pyrococcus furiosus is an elemental sulfur reductase or sulfhydrogenase: evidence for a sulfur-reducing hydrogenase ancestor. Proc Natl Acad Sci U S A 90:5341-4 (1993) PMID:8389482
Ma K et al. Hydrogen production from pyruvate by enzymes purified from the hyperthermophilic archaeon, Pyrococcus furiosus: A key role for NADPH. FEMS Microbiol Lett 122:245-250 (1994)
Ma K et al. Characterization of hydrogenase II from the hyperthermophilic archaeon Pyrococcus furiosus and assessment of its role in sulfur reduction. J Bacteriol 182:1864-71 (2000) PMID:10714990
